N1a-N1b:*-C1a:C1c-C1c
KEGG reaction class RC00190 (atom-type changes at the reaction centre, the different atoms and the matched atoms)

[Substrate-product pairs]
* L-Glutamate / N-Methyl-L-glutamate
* L-Tryptophan / Abrine
* L-Histidine / Nalpha-Methylhistidine
* L-Amino acid / N-Methyl-L-amino acid
* Ephedrine / (-)-Norephedrine
* (+)-(1S,2S)-Pseudoephedrine / D-Cathine
* 4-(3-Methylbut-2-enyl)-L-tryptophan / 4-Dimethylallyl-L-abrine
* Peptide 2-(3-carboxy-3-aminopropyl)-L-histidine / Peptide 2-[3-carboxy-3-(methylammonio)propyl]-L-histidine
* L-alpha-Acetyl-N-normethadol / L-alpha-Acetyl-N,N-dinormethadol

[Reactions]
* N-Methyl-L-glutamate + Acceptor + H2O <=> L-Glutamate + Formaldehyde + Reduced acceptor (R00609)
* S-Adenosyl-L-methionine + L-Tryptophan <=> S-Adenosyl-L-homocysteine + Abrine (R00683)
* N-Methyl-L-amino acid + H2O + Oxygen <=> L-Amino acid + Formaldehyde + Hydrogen peroxide (R01264)
* S-Adenosyl-L-methionine + Peptide 2-(3-carboxy-3-aminopropyl)-L-histidine <=> S-Adenosyl-L-homocysteine + Peptide 2-[3-carboxy-3-(methylammonio)propyl]-L-histidine (R04481)
* L-alpha-Acetyl-N-normethadol <=> L-alpha-Acetyl-N,N-dinormethadol (R08342)
* D-Cathine + S-Adenosyl-L-methionine <=> (+)-(1S,2S)-Pseudoephedrine + S-Adenosyl-L-homocysteine (R08465)
* (-)-Norephedrine + S-Adenosyl-L-methionine <=> Ephedrine + S-Adenosyl-L-homocysteine (R08467)
* 4-(3-Methylbut-2-enyl)-L-tryptophan + S-Adenosyl-L-methionine <=> 4-Dimethylallyl-L-abrine + S-Adenosyl-L-homocysteine (R10166)
* S-Adenosyl-L-methionine + L-Histidine <=> S-Adenosyl-L-homocysteine + Nalpha-Methylhistidine (R10523)

[Pathways]
* Indole alkaloid biosynthesis (rn00901)
* Drug metabolism - cytochrome P450 (rn00982)
* Biosynthesis of various alkaloids (rn00996)
* Metabolic pathways (rn01100)
* Biosynthesis of secondary metabolites (rn01110)

[Orthologs]
* cytochrome P450 family 3 subfamily A4 [EC:1.14.13.32 1.14.14.55 1.14.14.56 1.14.14.57 1.14.14.73 1.14.14.-] (K17689)
* 4-dimethylallyltryptophan N-methyltransferase [EC:2.1.1.261] (K18884)
* diphthine synthase [EC:2.1.1.98] (K20215)
* methylglutamate dehydrogenase subunit A [EC:1.5.99.5] (K22084)
* methylglutamate dehydrogenase subunit B [EC:1.5.99.5] (K22085)
* methylglutamate dehydrogenase subunit C [EC:1.5.99.5] (K22086)
* methylglutamate dehydrogenase subunit D [EC:1.5.99.5] (K22087)
